MNXR196916: reaction in the MetaNetX namespace

Reaction: S-adenosyl-L-homocysteine + meleagrin + H(+) = glandicoline B + S-adenosyl-L-methionine
Mass and charge balanced.

The same reaction in each source database:
- ModelSEED rxn47693: S-Adenosyl-L-methionine + glandicoline B = S-Adenosyl-homocysteine + H+ + meleagrin
